N-(2,4-dichloro-5-(4-(difluoromethyl)-4,5-dihydro-3-methyl-5-oxo-1H-1,2,4-triazol-1-yl)phenyl)methanesulfonamide
Caenorhabditis elegans, Comparative Toxicogenomics Database, MeSH C475571

Interactions in context:
- CED-9 protein results in decreased susceptibility to N-(2,4-dichloro-5-(4-(difluoromethyl)-4,5-dihydro-3-methyl-5-oxo-1H-1,2,4-triazol-1-yl)phenyl)methanesulfonamide (PMID 15475374)
